EC 3.4.11.22: aminopeptidase I (BRENDA) (part 1 of 3)
Reaction: Release of an N-terminal amino acid, preferably a neutral or hydrophobic one, from a polypeptide. Aminoacyl-arylamides are poor substrates
Class: Hydrolases > Acting on peptide bonds (peptidases) > Aminopeptidases
Synonyms: A-LAP, AAP, Actinase AS, adipocyte-derived leucine amino-peptidase, Aeromonas proteolytica aminopeptidase, alpha-Aminoacyl-peptide hydrolase, Aminooligopeptidase, Aminopeptidase, aminopeptidase (I), aminopeptidase 1, aminopeptidase ERAP1, aminopeptidase I, aminopeptidase II, Aminopeptidase III, aminopeptidase IV, aminopeptidase regulator of TNFR1 shedding, Aminopeptidase yscI, Aminopeptidase yscII, Aminopeptidase yscXVI, Aminopolypeptidase, Amylorhizin aminopeptidase, Amylorizin, AP, APE1, Ape2 aminopeptidase, API, ARTS-1, Bacillus aminopeptidase I, ColAP, cold-active aminopeptidase, endoplasmic resticulum aminopeptidase associated with antigen processing, endoplasmic reticulum aminopeptidase, endoplasmic reticulum aminopeptidase 1, endoplasmic reticulum aminopeptidase associated with antigen presentation, ER aminopeptidase, ER aminopeptidase 1, ER aminopeptidase associated with antigen processing, ERAAP, ERAP1, Jc-peptidase, L-aminopeptidase, LAP, LAP II, LAP IV, LAP4, LAPase, LAPIV, Leu.AP, Leucin aminopeptidase V, leucine aminopeptidase, leucine aminopeptidase II, Leucine aminopeptidase IV, leucine-aminopeptidase, Leucineaminopeptidase I, Leucyl aminopeptidase, Metallo aminopeptidase, More, non-specific monoaminopeptidase, pApe1p, PILS-AP, Pj-peptidase, Polypeptidase, puromycin-insensitive leucyl-specific aminopeptidase, thermophilic aminopeptidase, vacuolar aminopeptidase 1, vacuolar aminopeptidase I, Yeast aminopeptidase I, YKL103C, yscI

Klionsky, D.J. Nonclassical protein sorting to the yeast vacuole (1998), J. Biol. Chem., 273, 10807-10810.
Organisms: Saccharomyces cerevisiae
Localisation: vacuole (the enzyme is imported into the vacuole by two different processes: cytoplasm to vacuole targeting pathway (Cvt) under vegetative growth conditions and a macroautophagy-like mechanism under starvation conditions)

Martinez, E.; Jimenez, M.A.; Segui-Real, B.; Vandekerckhove, J.; Sandoval, I.V. Folding of the presequence of yeast pAPI into an amphipathic helix determines transport of the protein from the cytosol to the vacuole (1997), J. Mol. Biol., 267, 1124-1138.
Organisms: Saccharomyces cerevisiae
Localisation: vacuole role of a 17 amino acid prosequence in the transport process

Kim, J.; Scott, S.V.; Oda, M.N.; Klionsky, D.J. Transport of a large oligomeric protein by the cytoplasm to vacuole protein targeting pathway (1997), J. Cell Biol., 137, 609-618.
Organisms: Saccharomyces cerevisiae
Localisation: vacuole (the cytosolic precursor is a protein of 732000-752000 MW (by glycerol density gradient centrifugation and native gel electrophoresis). After binding to membranes and formation of vesicles these are imported into the vacuoles and processed there into the mature enzyme)

Scott, S.V.; Baba, M.; Ohsumi, Y.; Klionsky, D.J. Aminopeptidase I is targeted to the vacuole by a nonclassical vesicular mechanism (1997), J. Cell Biol., 138, 37-44.
Organisms: Saccharomyces cerevisiae
Localisation: vacuole

Oda, M.N.; Scott, S.V.; Hefner-Gravink, A.; Caffarelli, A.C.; Klionsky, D.J. Identification of a cytoplasm to vacuole targeting determinant in aminopeptidase I (1996), J. Cell Biol., 132, 999-1010.
Organisms: Saccharomyces cerevisiae
Localisation: vacuole role of a 17 amino acid prosequence in the transport process

Scott, S.V.; Klionsky, D.J. In vitro reconstitution of cytoplasm to vacuole protein targeting in yeast (1995), J. Cell Biol., 3¦131, 1727-1735.
Organisms: Saccharomyces cerevisiae
Localisation: vacuole the transport requires ATP

Segui-Real, B.; Martinez, M.; Sandoval, I.V. Yeast aminopeptidase I is post-translationally sorted from the cytosol to the vacuole by a mechanism mediated by its bipartite N-terminal extension (1995), EMBO J., 14, 5476-5484.
Organisms: Saccharomyces cerevisiae
Localisation: vacuole (the enzyme is synthesized as a cytosolic precursor of MW 61000 which, after incorporation in vacuoles, is proteolytically processed in two steps, first into an unstable intermediate of MW 55000 and subsequently into a mature enzyme of MW 50000)

Tisljar, U.; Wolf, D.H. Purification and characterization of the cystinyl bond cleaving yeast aminopeptidase yscXVI (1993), FEBS Lett., 322, 191-196.
Organisms: Saccharomyces cerevisiae
Substrates and products: Ala 4-nitroanilide + H2O -> Ala + 4-nitroaniline; Arg 4-nitroanilide + H2O -> Arg + 4-nitroaniline; Cystinyl 4-nitroanilide + H2O -> Cystine + 4-nitroaniline; Glu 4-nitroanilide + H2O -> Glu + 4-nitroaniline; Gly 4-nitroanilide + H2O -> Gly + 4-nitroaniline; Leu 4-nitroanilide + H2O -> Leu + 4-nitroaniline; Lys 4-nitroanilide + H2O -> Lys + 4-nitroaniline; Met 4-nitroanilide + H2O -> Met + 4-nitroaniline; no hydrolyis of succinyl-Ala-Ala-Pro-Phe 4-nitroanilide, succinyl-Ala-Ala-Pro-Leu 4-nitroanilide, succinyl-Ala-Ala-Val- Ala 4-nitroanilide, benzyloxycarbonyl-Arg-Arg 4-nitroanilide, benzyloxycarbonyl-Gly-Pro 4-nitroanilide, benzyloxycarbonyl-Pro-Phe-Arg 4-nitroanilide, acetyl-Arg-Gly-Gly-Met 4-nitroanilide, benzoyl-Ile-Glu-Gly-Arg 4-nitroanilide, benzoyl-Tyr 4-nitroanilide, benzyloxycarbonyl-Lys-Arg 4-nitroanilide; Phe 4-nitroanilide + H2O -> Phe + 4-nitroaniline; Pro 4-nitroanilide + H2O -> Pro + 4-nitroaniline; S-Benzoyl-Cys 4-nitroanilide + H2O -> S-Benzoyl-Cys + 4-nitroaniline; Val 4-nitroanilide + H2O -> Val + 4-nitroaniline
Metals and ions: Co2+ (CoCl2 activates); Zn2+ (ZnCl2 has no influence on activity)
Inhibitors (-): 1,10 phenanthroline; amastatin; bestatin; EDTA; no inhibition by phenylmethylsulfonyl fluoride, trans-epoxysuccinyl-L-leucylamido-(4-guanidino)butane, N.ethylmaleimide, pepstatin, phosphoramidon, puromycin
KM: 0.0225 mM for Cystinyl 4-nitroanilide
Post-translational modification: no glycoprotein (no N-glycosylation)
Subunits: x * 45000, SDS-PAGE
Molecular weight: 45000 Da (x * 45000, SDS-PAGE); 52000 Da (gel filtration, non-denaturing PAGE)
pH optimum: 7-8 (substrate cystinyl 4-nitroanilide)
pH range: 4-9 (no activity at pH 4 and pH 9, about 33% of maximal activity at pH 6)
Storage: 4°C, 50 mM Tris-HCl buffer, pH 7.2, 38% loss of activity after 4 days, 81% loss of activity after 11 days
Purification: aminopeptidase yscXVI

Moriyasu, Y.; Sakano, K.; Tazawa, M.; Plant Physiol. 84, 720-725 (1987) Vacuolar/extravacuolar distribution of aminopeptidase in giant alga Chara australis and partial purification of one such enzyme
Organisms: Chara australis
Protein: giant alga
Substrates and products: Ala 2-naphthylamide + H2O -> Ala + 2-naphthylamine; Arg 2-naphthylamide + H2O -> Arg + 2-naphthylamine; Asp 2-naphthylamide + H2O -> Asp + 2-naphthylamine (very slight activity); Leu 2-naphthylamide + H2O -> Leu + 2-naphthylamine; Lys 2-naphthylamide + H2O -> Lys + 2-naphthylamine; no hydrolyis of N-alpha-benzoyl-DL-Arg 2-naphthylamide; Phe 2-naphthylamide + H2O -> Phe + 2-naphthylamine; Pro 2-naphthylamide + H2O -> Pro + 2-naphthylamine; Ser 2-naphthylamide + H2O -> Ser + 2-naphthylamine; Tyr 2-naphthylamide + H2O -> Tyr + 2-naphthylamine; Val 2-naphthylamide + H2O -> Val + 2-naphthylamine (slight activity)
Inhibitors (-): 1,10 phenanthroline; EDTA; iodoacetate; no inhibition by diisopropyl fluorophosphate, phenylmethylsulfonyl fluoride; N-tosyl-L-Phe chloromethyl ketone (slightly inhibitory); p-chloromercuribenzoate
Specific activity: 6.36 µmol/min/mg
Localisation: extravacuolar, , 60% of enzyme activity; vacuole (40% of enzyme activity)
Source tissue: whole plant
Subunits: x * 62000 + x * 44000, SDS-PAGE
Molecular weight: 44000 Da (x * 62000 + x * 44000, SDS-PAGE); 62000 Da (x * 62000 + x * 44000, SDS-PAGE); 120000 Da (gel permeation chromatography)
pH optimum: 6 (substrate Leu 2-naphthylamide); 7-8 (substrate Ala 2-naphthylamide)
Purification: partially

Hetz, G.; Röhm, K.H. Interaction of chloride with yeast aminopeptidase I. Equilibrium binding studies (1987), Biol. Chem. Hoppe-Seyler, 368, 63-66.
Organisms: Saccharomyces cerevisiae
Metals and ions: Cl- activation

Röhm., K.H. Chloride as allosteric effector of yeast aminopeptidase I (1985), Arch. Biochem. Biophys., 239, 216-225.
Organisms: Saccharomyces cerevisiae
Metals and ions: Cl- (activation); Cl- (no activation by NO3-, F-, SCN-)
Localisation: vacuole

Röhm., K.H. Metal binding to yeast aminopeptidase I (1985), Eur. J. Biochem., 146, 633-639.
Organisms: Saccharomyces cerevisiae
Metals and ions: Co2+ (contains one essential binding site per subunit, Zn2+ and Co2+ have comparable activities); Zn2+ (contains one essential binding site per subunit, Zn2+ and Co2+ have comparable activities)
Inhibitors (-): 1,10 phenanthroline; 2,2'-dipyridyl; 2,3-Dimercaptopropanol; Bicine; EDTA; N-(hydroxyethyl)iminodiacetic acid (i.e. Himda); nitriloacetic acid
Specific activity: 3-8 µmol/min/mg (UV-irradiation of cultures increases specific activity)
Purification: isolation of homogeneous dodecameric enzyme

Schwencke, J.; Moustacchi, E. Proteolytic activities in yeast after UV irradiation. I. Variation in proteinase levels in repair proficient Rad+ strains (1982), Mol. Gen. Genet., 185, 290-295.
Organisms: Saccharomyces cerevisiae
Substrates and products: Leu 4-nitroanilide + H2O -> Leu + 4-nitroaniline

Löffler, H.G.; Röhm.K.H. Comparative studies on the dodecameric and hexameric forms of yeast aminopeptidase I (1979), Z. Naturforsch. C, 34, 381-386.
Organisms: Saccharomyces cerevisiae
Subunits: dodecamer (hexameric and dodecameric enzyme forms differ in chemical composition); hexamer (hexameric and dodecameric enzyme forms differ in chemical composition)

Metz, G.; Marx, R.; Röhm, K.H. The quarternary structure of yeast aminopeptidase I 1. Molecular forms and subunit size (1977), Z. Naturforsch. C, 32, 929-937.
Organisms: Saccharomyces cerevisiae
Subunits: dodecamer (12 * 53000, single type of subunit, SDS-PAGE, cyanogen bromide cleavage); hexamer (6 * 53000, single type of subunit, SDS-PAGE, cyanogen bromide cleavage)
Molecular weight: 53000 Da (12 * 53000, single type of subunit, SDS-PAGE, cyanogen bromide cleavage); 53000 Da (6 * 53000, single type of subunit, SDS-PAGE, cyanogen bromide cleavage); 100000 Da (dimeric form, sucrose density gradient centrifugation); 320000 Da (hexameric form, sucrose density gradient centrifugation); 640000 Da (dodecameric form, sucrose density gradient centrifugation)

Metz, G.; Röhm.K.H. Yeast aminopeptidase I. Chemical composition and catalytic properties (1976), Biochim. Biophys. Acta, 429, 933-949.
Organisms: Saccharomyces cerevisiae
Substrates and products: L-Ala-Gly + H2O -> L-Ala + Gly; L-Ala-Gly-Gly + H2O -> ?; L-Ala-Gly-Gly ethyl ester + H2O -> L-Ala + Gly-Gly ethyl ester; L-Ala-L-Asp-L-Phe methyl ester + H2O -> ?; L-Ala-L-Leu + H2O -> L-Ala + L-Leu; L-Ala-L-Thr + H2O -> L-Ala + L-Thr; L-Ala-L-Thr-Gly methyl ester + H2O -> ?; L-Ala-L-Thr-L-Ala + H2O -> ?; L-Ala-L-Thr-L-Ala methyl ester + H2O -> ?; L-Leu-Gly + H2O -> L-Leu + Gly; L-Leu-Gly-Gly + H2O -> ?; L-Leu-Gly-L-Leu + H2O -> ?; L-Leu-L-Ala + H2O -> L-Leu + L-Ala; L-Leu-L-Leu + H2O -> L-Leu + L-Leu; L-Phe-Gly + H2O -> L-Phe + Gly; L-Phe-Gly-Gly + H2O -> ?; overview, peptidyl substrates, Leu and other hydrophobic amino acids are best substrates, Gly and other charged amino acids are split off more slowly
Metals and ions: Br- (activation); Zn2+ (activation)
KM: 2.7 mM for Ala-Thr-Ala methyl ester; 3.2 mM for Ala-Thr-Ala; 6 mM for L-Ala-L-Th; 7 mM for L-Leu-Gly-L-Leu; 12 mM for Ala-Gly-Gly; 14 mM for L-Ala-Gly-Gly ethyl este; 40 mM for Ala-Gly
kcat: 33300 s-1 for Ala-Thr-Ala
Specific activity: 980 µmol/min/mg (substrate Leu-Gly-Gly); 3000 µmol/min/mg (substrate Ala-Thr-Ala)
Post-translational modification: glycoprotein (12% w/w neutral hexoses, 0.5% w/w hexosamines, no sialic acids)
Subunits: dodecamer (12 * 51000, SDS-PAGE)
Molecular weight: 51000 Da (12 * 51000, SDS-PAGE); 610000 Da (sucrose density gradient centrifugation)
pH optimum: 6-6.5 (absence of activators); 7-8.5 (presence of Zn2+ and Cl-)
pH stability: 5-11 (4°C, 3 weeks, 10% loss of activity)
Storage: frozen, 50 mM ammonium acetate buffer, pH 6.2

Cueva, R.; Garcia-Alvarez, N.; Suarez-Rendueles, P. Yeast vacuolar aminopeptidase yscI. Isolation and regulation of the APE1 (LAP4) structural gene (1989), FEBS Lett., 259, 125-129.
Organisms: Saccharomyces cerevisiae
Protein: APE1 (P14904)

Bienvenue, D.L.; Gilner, D.; Holz, R.C. Hydrolysis of thionopeptides by the aminopeptidase from Aeromonas proteolytica: insight into substrate binding (2002), Biochemistry, 41, 3712-3719.
Organisms: Vibrio proteolyticus
Substrates and products: L-leucine 4-nitroanilide + H2O -> L-leucine + 4-nitroaniline; L-leucine-4-anisidide + H2O -> L-leucine + anisidine; L-leucine-anilide + H2O -> L-leucine + aniline; thionoleucine-4-anisidide + H2O -> thionoleucine + anisidine; thionoleucine-S-anilide + H2O -> thionoleucine + aniline
Metals and ions: Cd2+ (the bimetallic enzyme contains eihter 2 Zn2+ or 2 Cd2+ or Zn2+ and Cd2+); Co2+ (Co2+ can substitute for Cd2+ in the bimetallic enzyme); Zn2+ (the bimetallic enzyme contains eihter 2 Zn2+ or 2 Cd2+ or Zn2+ and Cd2+)
Inhibitors (-): 1-Phenyl-2-thiourea (competitive); Urea (competitive)
Ki: 0.24 mM for 1-Phenyl-2-thiourea (pH 8.0, 25°C); 4.6 mM for Urea (pH 8.0, 25°C)
KM: 4 mM for thionoleucine-4-anisidide (pH 8.0, 25°C, enzyme with 2 Cd2+ bound); 4 mM for thionoleucine-S-anilide (pH 8.0, 25°C, enzyme with Cd2+ and Zn2+ bound); 4 mM for thionoleucine-4-anisidide (pH 8.0, 25°C, enzyme with Cd2+ and Zn2+ bound); 4.6 mM for L-leucine 4-nitroanilide (pH 8.0, 25°C, enzyme with Cd2+ and Zn2+ bound); 5 mM for thionoleucine-4-anisidide (pH 8.0, 25°C, enzyme with Zn2+ and Cd2+ bound); 7 mM for thionoleucine-4-anisidide (pH 8.0, 25°C, enzyme with 2 Zn2+ bound); 7.8 mM for L-leucine 4-nitroanilide (pH 8.0, 25°C, enzyme with Zn2+ and Cd2+ bound); 8 mM for thionoleucine-S-anilide (pH 8.0, 25°C, enzyme with 2 Cd2+ bound); 10 mM for thionoleucine-S-anilide (pH 8.0, 25°C, enzyme with 2 Zn2+ bound); 11 mM for thionoleucine-S-anilide (pH 8.0, 25°C, enzyme with Zn2+ and Cd2+ bound); 15 mM for L-leucine 4-nitroanilide (pH 8.0, 25°C, enzyme with 2 Zn2+ bound); 32 mM for L-leucine-4-anisidide (pH 8.0, 25°C, enzyme with Zn2+ and Cd2+ bound); 34 mM for L-leucine-4-anisidide (pH 8.0, 25°C, enzyme with Cd2+ and Zn2+ bound); 45 mM for L-leucin-anilide (pH 8.0, 25°C, enzyme with Zn2+ and Cd2+ bound); 50 mM for L-leucine-4-anisidide (pH 8.0, 25°C, enzyme with 2 Zn2+ bound); 61 mM for L-leucine-anilide (pH 8.0, 25°C, enzyme with Cd2+ and Zn2+ bound); 78 mM for L-leucine-anilide (pH 8.0, 25°C, enzyme with 2 Zn2+ bound)
kcat: 3 s-1 for L-leucine 4-nitroanilide (pH 8.0, 25°C, enzyme with Cd2+ and Zn2+ bound); 3.8 s-1 for L-leucine-4-anisidide (pH 8.0, 25°C, enzyme with Zn2+ and Cd2+ bound); 5.3 s-1 for L-leucine 4-nitroanilide (pH 8.0, 25°C, enzyme with Zn2+ and Cd2+ bound); 6.3 s-1 for L-leucine-anilide (pH 8.0, 25°C, enzyme with Zn2+ and Cd2+ bound); 7.5 s-1 for thionoleucine-4-anisidide (pH 8.0, 25°C, enzyme with Cd2+ and Zn2+ bound); 7.7 s-1 for thionoleucine-S-anilide (pH 8.0, 25°C, enzyme with Cd2+ and Zn2+ bound); 7.9 s-1 for thionoleucine-4-anisidide (pH 8.0, 25°C, enzyme with 2 Cd2+ bound); 9.3 s-1 for L-leucine-4-anisidide (pH 8.0, 25°C, enzyme with Cd2+ and Zn2+ bound); 9.5 s-1 for L-leucine-4-anisidide (pH 8.0, 25°C, enzyme with 2 Zn2+ bound); 10.6 s-1 for thionoleucine-S-anilide (pH 8.0, 25°C, enzyme with 2 Cd2+ bound); 11.1 s-1 for thionoleucine-4-anisidide (pH 8.0, 25°C, enzyme with 2 Zn2+ bound); 11.5 s-1 for thionoleucine-S-anilide (pH 8.0, 25°C, enzyme with 2 Zn2+ bound); 12.2 s-1 for thionoleucine-4-anisidide (pH 8.0, 25°C, enzyme with Zn2+ and Cd2+ bound); 15.1 s-1 for L-leucine-anilide (pH 8.0, 25°C, enzyme with Cd2+ and Zn2+ bound); 16 s-1 for L-leucine-anilide (pH 8.0, 25°C, enzyme with 2 Zn2+ bound); 16.9 s-1 for thionoleucine-S-anilide (pH 8.0, 25°C, enzyme with Zn2+ and Cd2+ bound); 23.3 s-1 for thionoleucine-S-anilide (pH 8.0, 25°C, enzyme with Zn2+ and Cd2+ bound); 60 s-1 for L-leucine 4-nitroanilide (pH 8.0, 25°C, enzyme with 2 Zn2+ bound)
pH optimum: 8 (assay at)
Temperature optimum: 25 °C (assay at)
Names used: AAP; Aeromonas proteolytica aminopeptidase; see also EC 3.4.11.10

Cristofoletti, P.T.; Terra, W.R. The role of amino acid residues in the active site of a midgut microvillar aminopeptidase from the beetle Tenebrio molitor (2000), Biochim. Biophys. Acta, 1479, 185-195.
Organisms: Tenebrio molitor
Reaction and mechanism: Release of an N-terminal amino acid, preferably a neutral or hydrophobic one, from a polypeptide. Aminoacyl-arylamides are poor substrates (catalysis depends on a catalytic metal, a carboxylate and a protonated imidazole group, whereas substrate binding requires one phenol and one carboxylate group)
Substrates and products: Leu-4-nitroanilide + H2O -> Leu + 4-nitroaniline
Metals and ions: metallopeptidase
Inhibitors (-): 1,10-phenanthroline (half-maximal inhibition at 1.8 mM, competitive and reversible inhibition is reversed by ZnCl2, increases 20fold the inhibition by EDTA); 1-ethyl-3-(3-dimethylaminopropyl)carbodiimide (inactivation by modification of pK 5.8 carboxylate, presence arginine hydroxamate decreases inhibitory potency, hydroxylamine does not recover enzyme activity); arginine hydroxamate (competitive); bestatin (competitive); crystal delta-endotoxin from Bacillus thuringiensis; diethyldicarbonate (inactivation by modification of an imidazole, presence of arginine hydroxamate decreases inhibitory potency, hydroxylamine partially recovers enzyme activity after inactivation); EDTA (inactivation, is affected by pH and temperature, metal binding of at least one deprotonated imidazole group is involved, presence of arginine hydroxamate decreases inhibitory potency, increased by 1,10-phenanthroline); Methionine hydroxamate (competitive); influence of inhibitors on each other, overview, no inhibition by 4-mercuribenzoate, isoamylalcohol and NaF; Phenylglyoxal; Tetranitromethane (changes the Km of the enzyme without affecting Vmax by modifying a phenol group, presence arginine hydroxamate decreases inhibitory potency)
Ki: inhibition kinetics; 0.6 mM for arginine hydroxamate (pH 7.8, 30°C); 0.7 mM for EDTA (pH 7.8, 37°C, in presence of 1,10-phenanthroline); 1.2 mM for 1,10-phenanthroline (pH 7.8, 37°C)
KM: kinetics and thermodynamics
Localisation: membrane; microvillus
Source tissue: larva; midgut
pH optimum: 8
pH range: 5-8.3 (pH profile)
Temperature range: 10-45 °C
Names used: Aminopeptidase III; Aminopeptidase yscI; Leucine aminopeptidase IV; enzyme belongs to the peptidase family M18; Yeast aminopeptidase I

Blinkovsky, A.M.; Byun, T.; Brown, K.M.; Golightly, E.J.; Klotz, A.V. A non-specific aminopeptidase from Aspergillus (2000), Biochim. Biophys. Acta, 1480, 171-181.
Organisms: Aspergillus oryzae
Protein: strain ATCC 20386
Substrates and products: Ala-4-nitroanilide + H2O -> Ala + 4-nitroaniline; Ala-Ala-Pro-Tyr-Lys-amide + H2O -> Ala + Ala-Pro-Tyr-Lys-amide; Glu-4-nitroanilide + H2O -> Glu + 4-nitroaniline; Glu-Ala-Pro-Tyr-Lys-amide + H2O -> Glu + Ala-Pro-Tyr-Lys-amide; Gly-Ala-Pro-Tyr-Lys-amide + H2O -> Gly + Ala-Pro-Tyr-Lys-amide; Ile-4-nitroanilide + H2O -> Ile + 4-nitroaniline; L-Pro-4-nitroanilide + H2O -> L-Pro + 4-nitroaniline; Leu-4-nitroanilide + H2O -> Leu + 4-nitroaniline (best Xaa-4-nitroanilide substrate); Leu-Ala-Pro-Tyr-Lys-amide + H2O -> Leu + Ala-Pro-Tyr-Lys-amide; Lys-4-nitroanilide + H2O -> Lys + 4-nitroaniline; non-specific enzyme, broad substrate spectrum, but no hydrolysis of Xaa-Pro bonds; Pro-Ala-Pro-Tyr-Lys-amide + H2O -> Pro + Ala-Pro-Tyr-Lys-amide (best pentapeptide substrate); Val-4-nitroanilide + H2O -> Val + 4-nitroaniline
Metals and ions: Zn2+ (required, metalloenzyme, bound at the active site, enzyme contains the HEXXH motif)
Inhibitors (-): EDTA (10% inhibition at 1 mM); o-phenanthroline (91% inhibition at 1 mM); PMSF (5% inhibition at 1 mM)
KM: 1.5 mM for Glu-4-nitroanilide (pH 7.5, 21°C, recombinant enzyme); 3.5 mM for Ala-4-nitroanilide (pH 7.5, 21°C, recombinant enzyme); 7 mM for Leu-4-nitroanilide (pH 7.5, 21°C, recombinant enzyme); 9 mM for Lys-4-nitroanilide (pH 7.5, 21°C, recombinant enzyme); 13 mM for Val-4-nitroanilide (pH 7.5, 21°C, recombinant enzyme); 15 mM for L-Pro-4-nitroanilide (pH 7.5, 21°C, recombinant enzyme); 51 mM for Ile-4-nitroanilide (pH 7.5, 21°C, recombinant enzyme)
kcat: for Pro-Ala-Pro-Tyr-Lys-amide (pH 7.5, 21°C, recombinant enzyme); 0.08 s-1 for L-Pro-4-nitroanilide (pH 7.5, 21°C, recombinant enzyme); 0.1 s-1 for Val-4-nitroanilide (pH 7.5, 21°C, recombinant enzyme); 0.13 s-1 for Glu-4-nitroanilide (pH 7.5, 21°C, recombinant enzyme); 0.18 s-1 for Ile-4-nitroanilide (pH 7.5, 21°C, recombinant enzyme); 0.68 s-1 for Ala-4-nitroanilide (pH 7.5, 21°C, recombinant enzyme); 0.72 s-1 for Glu-Ala-Pro-Tyr-Lys-amide (pH 7.5, 21°C, recombinant enzyme); 0.88 s-1 for Gly-Ala-Pro-Tyr-Lys-amide (pH 7.5, 21°C, recombinant enzyme); 1.8 s-1 for Lys-4-nitroanilide (pH 7.5, 21°C, recombinant enzyme); 3.13 s-1 for Ala-Ala-Pro-Tyr-Lys-amide (pH 7.5, 21°C, recombinant enzyme); 3.13 s-1 for Leu-Ala-Pro-Tyr-Lys-amide (pH 7.5, 21°C, recombinant enzyme); 3.5 s-1 for Leu-4-nitroanilide (pH 7.5, 21°C, recombinant enzyme); 3.67 s-1 for Leu-Ala-Pro-Tyr-Lys-amide (pH 7.5, 21°C, recombinant enzyme); 4.34 s-1 for Ala-Ala-Pro-Tyr-Lys-amide (pH 7.5, 21°C, recombinant enzyme); 6.08 s-1 for Ala-4-nitroanilide (pH 7.5, 21°C, recombinant enzyme); 6.08 s-1 for Gly-Ala-Pro-Tyr-Lys-amide (pH 7.5, 21°C, recombinant enzyme); 6.08 s-1 for Glu-Ala-Pro-Tyr-Lys-amide (pH 7.5, 21°C, recombinant enzyme); 6.17 s-1 for Pro-Ala-Pro-Tyr-Lys-amide (pH 7.5, 21°C, recombinant enzyme)
Specific activity: reaction velocity in descending order with Xaa being Pro, Ala, Leu, Gly, and Glu; 4.12 µmol/min/mg (with Leu-4-nitroanilide as substrate, measurement of absorption)
Localisation: extracellular (secretion to the culture medium)
Post-translational modification: glycoprotein (N-glycosylation)
Subunits: x * 56000, deglycosylated recombinant enzyme, SDS-PAGE, x * 51950, mature enzyme, amino acid sequence calculation
Molecular weight: 51950 Da (x * 56000, deglycosylated recombinant enzyme, SDS-PAGE, x * 51950, mature enzyme, amino acid sequence calculation); 56000 Da (x * 56000, deglycosylated recombinant enzyme, SDS-PAGE, x * 51950, mature enzyme, amino acid sequence calculation)
pH optimum: 9.5
Temperature optimum: 55 °C
Thermal stability: 70 °C (20 min, 65% residual activity, compared to the activity at 37°C); 75 °C (20 min, 46% residual activity, compared to the activity at 37°C)
Cloning: DNA and amino acid sequence determination and analysis, functional overexpression in Fusarium venenatum and Aspergillus oryzae
Purification: from culture supernatant
Names used: aminopeptidase II

Chien, H.C.R.; Lin, L.L.; Chao, S.H.; Chen, C.C.; Wang, W.C.; Shaw, C.Y.; Tsai, Y.C.; Hu, H.Y.; Hsu, W.H. Purification, characterization, and genetic analysis of a leucine aminopeptidase from Aspergillus sojae (2002), Biochim. Biophys. Acta, 1576, 119-126.
Organisms: Aspergillus sojae
Protein: lap1 (Q8J2N2) (strain ATCC 42249, single copy lap gene)
Substrates and products: Ala-4-nitroanilide + H2O -> Ala + 4-nitroaniline (low activity); Arg-4-nitroanilide + H2O -> Arg + 4-nitroaniline; Glu-4-nitroanilide + H2O -> Glu + 4-nitroaniline (low activity); Leu-4-nitroanilide + H2O -> Leu + 4-nitroaniline; Lys-4-nitroanilide + H2O -> Lys + 4-nitroaniline; Phe-4-nitroanilide + H2O -> Phe + 4-nitroaniline; Pro-4-nitroanilide + H2O -> Pro + 4-nitroaniline (low activity); Val-4-nitroanilide + H2O -> Val + 4-nitroaniline (low activity)
Metals and ions: Co2+ (can substitute for Zn2+); Zn2+ (metalloenzyme)
Inhibitors (-): dipicolinic acid (97% inhibition at 5 mM, Mg2+, Zn2+, and Co2+ partly protect); EDTA (76% inhibition at 10 mM, inhibitory effect is increased by addition of Mg2+, and reversed by addition of Zn2+ and Co2+)
Localisation: extracellular
Source tissue: commercial preparation
Post-translational modification: glycoprotein (3% of the molecular weight counts for N-glycosylated carbohydrate, putative glycosylation sites are Asn87 and Asn288)
Subunits: x * 37000, SDS-PAGE, x * 41061, amino acid sequence calculation; enzyme contains a leader peptide of 77 amino acids including a 18 amino acid signal peptide
Molecular weight: 37000 Da (x * 37000, SDS-PAGE, x * 41061, amino acid sequence calculation); 41061 Da (x * 37000, SDS-PAGE, x * 41061, amino acid sequence calculation)
pH optimum: 8.5
pH range: 7.5-10
Temperature optimum: 70 °C
Temperature range: 50-80 °C (more than 80% of maximal activity at this range)
Thermal stability: 30 °C (below, 3 days, more than 90% remaining activity); 50 °C (1 h, loss of 50% activity)
Cloning: DNA and amino acid sequence determination and analysis, subcloning and expression in Escherichia coli, phylogenetic comparison to other organisms
Purification: further purification of the commercial preparation, to homogeneity
Names used: LAP; leucine aminopeptidase

Bozic, N.; Vuicic, Z.; Nenadovic, V.; Ivanovic, J. Partial purification and characterization of midgut leucyl aminopeptidase of Morimus funereus (coleoptera: cerambycidae) larvae (2003), Comp. Biochem. Physiol. B, 134, 231-241.
Organisms: Morimus funereus
Protein: 2 enzyme forms
Substrates and products: Lys-4-nitroanilide + H2O -> Lys + 4-nitroaniline
Activators (+): EGTA; ethanol; methanol
Inhibitors (-): 1,10-phenanthroline; heavy metals
Source tissue: midgut
Molecular weight: 100000 Da (above, gel filtration)
pH optimum: 7-9
Temperature optimum: 40 °C
Temperature range: 2-60 °C (broad range)
Purification: partially
Names used: LAP; Leucyl aminopeptidase

Kuo, L.Y.; Hwang, G.Y.; Lai, Y.J.; Yang, S.L.; Lin, L.L. Overexpression, purification, and characterization of the recombinant leucine aminopeptidase II of Bacillus stearothermophilus (2003), Curr. Microbiol., 47, 40-45.
Organisms: Geobacillus stearothermophilus, Geobacillus stearothermophilus NIB 8924
Reaction and mechanism: Release of an N-terminal amino acid, preferably a neutral or hydrophobic one, from a polypeptide. Aminoacyl-arylamides are poor substrates (cobalt-dependent exopeptidase) [Geobacillus stearothermophilus]
Substrates and products: L-Arg-4-nitroanilide + H2O -> L-Arg + 4-nitroaniline [Geobacillus stearothermophilus, Geobacillus stearothermophilus NIB 8924]; L-Leu-4-nitroanilide + H2O -> L-Leu + 4-nitroaniline (preferred substrate, recombinant enzyme) [Geobacillus stearothermophilus, Geobacillus stearothermophilus NIB 8924]; L-Lys-4-nitroanilide + H2O -> L-Lys + 4-nitroaniline [Geobacillus stearothermophilus, Geobacillus stearothermophilus NIB 8924]
Metals and ions: Co2+ (activates 3.8fold at 1 mM, dependent on, recombinant enzyme) [Geobacillus stearothermophilus]
Inhibitors (-): Ca2+ (slight inhibition) [Geobacillus stearothermophilus]; Cu2+ (complete inhibition at 1 mM, recombinant enzyme) [Geobacillus stearothermophilus]; DTT (complete inhibition at 10 mM) [Geobacillus stearothermophilus]; EDTA (complete inhibition at 10 mM, Co2+ reactivates, only slight reactivation by Ca2+, Mn2+ and Mg2+, recombinant enzyme) [Geobacillus stearothermophilus]; Hg2+ (99% inhibition at 1 mM, recombinant enzyme) [Geobacillus stearothermophilus]; Mn2+ (73% inhibition at 1 mM) [Geobacillus stearothermophilus]; not affected by Mg2+ [Geobacillus stearothermophilus]; Ni2+ (89% inhibition at 1 mM) [Geobacillus stearothermophilus]; PMSF (complete inhibition at 10 mM) [Geobacillus stearothermophilus]; Zn2+ (94% inhibition at 1 mM) [Geobacillus stearothermophilus]
Specific activity: 425 µmol/min/mg (purified recombinant enzyme) [Geobacillus stearothermophilus]
Subunits: x * 44500, recombinant enzyme, SDS-PAGE [Geobacillus stearothermophilus]
Molecular weight: 44500 Da (x * 44500, recombinant enzyme, SDS-PAGE) [Geobacillus stearothermophilus]
pH optimum: 8 (recombinant enzyme) [Geobacillus stearothermophilus]
Temperature optimum: 60 °C (recombinant enzyme) [Geobacillus stearothermophilus]
Cloning: overexpression in Escherichia coli as His-tagged enzyme [Geobacillus stearothermophilus]
Purification: recombinant His-tagged enzyme from Escherichia coli, 9.2fold to homogeneity [Geobacillus stearothermophilus]
Names used: LAP II [Geobacillus stearothermophilus]; leucine aminopeptidase II [Geobacillus stearothermophilus]

Byun, T; Tang, M.; Sloma, A.; Brown, K.M.; Marumoto, C.; Fujii, M.; Blinkovsky, A.M. Aminopeptidase from Sphingomonas capsulata (2001), J. Biol. Chem., 276, 17902-17907.
Organisms: Novosphingobium capsulatum, Novosphingobium capsulatum IFO 12533
Reaction and mechanism: Release of an N-terminal amino acid, preferably a neutral or hydrophobic one, from a polypeptide. Aminoacyl-arylamides are poor substrates (Gly-Gly bond is preferably hydrolyzed) [Novosphingobium capsulatum]
Substrates and products: Ala-4-nitroanilide + H2O -> Ala + 4-nitroaniline (best Xaa-4-nitroanilide substrate) [Novosphingobium capsulatum, Novosphingobium capsulatum IFO 12533]; Ala-Ala-Pro-Tyr-Lys-amide + H2O -> Ala + Ala-Pro-Tyr-Lys-amide [Novosphingobium capsulatum]; Ala-beta-naphthylamide + H2O -> Ala + beta-naphthylamine [Novosphingobium capsulatum]; Asp-4-nitroanilide + H2O -> Asp + 4-nitroaniline [Novosphingobium capsulatum]; Glu-4-nitroanilide + H2O -> Glu + 4-nitroaniline [Novosphingobium capsulatum]; Glu-Ala-Pro-Tyr-Lys-amide + H2O -> Glu + Ala-Pro-Tyr-Lys-amide [Novosphingobium capsulatum]; Gly-4-nitroanilide + H2O -> Gly + 4-nitroaniline [Novosphingobium capsulatum]; Gly-Ala-Pro-Tyr-Lys-amide + H2O -> Gly + Ala-Pro-Tyr-Lys-amide (best pentapeptide substrate) [Novosphingobium capsulatum]; Leu-4-nitroanilide + H2O -> Leu + 4-nitroaniline [Novosphingobium capsulatum, Novosphingobium capsulatum IFO 12533]; Leu-Ala-Pro-Tyr-Lys-amide + H2O -> Leu + Ala-Pro-Tyr-Lys-amide [Novosphingobium capsulatum]; leucine enkephalin + H2O -> ? (recombinant enzyme, release of Tyr, Gly, Phe and Leu) [Novosphingobium capsulatum]; Lys-4-nitroanilide + H2O -> Lys + 4-nitroaniline (low activity) [Novosphingobium capsulatum, Novosphingobium capsulatum IFO 12533]; Met-4-nitroanilide + H2O -> Met + 4-nitroaniline [Novosphingobium capsulatum, Novosphingobium capsulatum IFO 12533]; no activity with 4-nitroanilides of Pro, Ile, Val, and Phe [Novosphingobium capsulatum, Novosphingobium capsulatum IFO 12533]; Pro-Ala-Pro-Tyr-Lys-amide + H2O -> Pro + Ala-Pro-Tyr-Lys-amide [Novosphingobium capsulatum]
Metals and ions: no detectable content of calcium and cobalt [Novosphingobium capsulatum]; Zinc (1 atom per enzyme molecule, contains the HEXXH motif) [Novosphingobium capsulatum]
Inhibitors (-): ferrocyanide [Novosphingobium capsulatum]; iodate [Novosphingobium capsulatum]; no inhibition by EDTA and PMSF [Novosphingobium capsulatum]; o-phenanthroline (96% inhibition) [Novosphingobium capsulatum]; phosphate [Novosphingobium capsulatum]
Ki: 3 mM for phosphate (pH 7.5, 21°C) [Novosphingobium capsulatum]; 4.2 mM for ferrocyanide (pH 7.5, 21°C) [Novosphingobium capsulatum]; 11 mM for iodate (pH 7.5, 21°C) [Novosphingobium capsulatum]
KM: 6.7 mM for Ala beta-naphthylamide (pH 7.5, 21°C, native enzyme) [Novosphingobium capsulatum]; 14 mM for Ala-4-nitroanilide (pH 7.5, 21°C, native enzyme) [Novosphingobium capsulatum]
kcat: 0.52 s-1 for Ala-beta-naphthylamide (pH 7.5, 21°C, native enzyme) [Novosphingobium capsulatum]; 126.7 s-1 for Ala-4-nitroanilide (pH 7.5, 21°C, native enzyme) [Novosphingobium capsulatum]; 138 s-1 for Ala-4-nitroanilide (pH 7.5, 21°C, native enzyme) [Novosphingobium capsulatum]
Specific activity: 105 µmol/min/mg (purified native enzyme, substrate Ala-4-nitroanilide) [Novosphingobium capsulatum]
Localisation: extracellular (secretion to culture medium) [Novosphingobium capsulatum]; not in the periplasm [Novosphingobium capsulatum]
Subunits: x * 66000, SDS-PAGE [Novosphingobium capsulatum]
Molecular weight: 66000 Da (x * 66000, SDS-PAGE) [Novosphingobium capsulatum]
pH optimum: 7.2-7.4 [Novosphingobium capsulatum]
Temperature optimum: 43 °C [Novosphingobium capsulatum]
Thermal stability: 45 °C (20 min, loss of 40% activity) [Novosphingobium capsulatum]; 50 °C (20 min, complete loss of activity) [Novosphingobium capsulatum]
Cloning: DNA and amino acid sequence determination and analysis, expression in Bacillus subtilis and Escherichia coli [Novosphingobium capsulatum]
Purification: native from culture supernatant [Novosphingobium capsulatum]